Automatic matches of the figure's words to Homo sapiens gene names (unchecked): ALB, KEAP1, NQO1, GCLC

Caption: The oxidative damage occurs via the reduction of the N → O group of MEQ, which activate the MAPKs (e.g. P38 and JNK) signaling pathway, as well as Nrf2-Keap1 family, NF-κB and II phase detoxifying enzymes (e.g. HO-1, GCLC and NQO1). The sex difference in oxidative stress and genetoxicity caused by MEQ and N1-MEQ, respectively, may be derived from the adrenal toxicity along with the sex hormone secretion disorder.
Paper: Toxic metabolites, MAPK and Nrf2/Keap1 signaling pathways involved in oxidative toxicity in mice liver after chronic exposure to Mequindox. Qianying Liu, et al. Sci Rep. 2017;7:41854. PMC5291092, F8
Pathway figure: Toxic metabolites, MAPK and Nrf2/Keap1 signaling pathways involved in oxidative toxicity in mice liver after chronic exposure to Mequindox
